GPR3 (G protein-coupled receptor 3)
Signalling relations curated in SPIKE. Organism: Homo sapiens.

- Member of: Rhodopsin-alpha (family)